ExuR regulon
Clostridium butyricum 5521, RegPrecise 3

Biological process: Galacturonate utilization
Effector: Galacturonate
Regulator family: LacI
Regulator locus tag: CBY_3741
Regulog: ExuR - Clostridia-1
Regulator type: Transcription factor
Regulation mode: repressor
Size: 7 genes in 3 operons
Method: comparative genomics reconstruction; positions are relative to the first gene's start codon

Regulated operons:
Operon rhiN-PF02589-PF01522-rhiT-pgl
  Sites: TTTGGAAAACGTGTTCAATT at -197 (score 4.5); AAATGTGCACGTGTGCAAAA at -96 (score 5)
  rhiN (CBY_0243): Rhamnogalacturonides degradation protein RhiN
  PF02589 (CBY_0242): Domain of unknown function DUF162
  PF01522 (CBY_0241): Polysaccharide deacetylase
  rhiT (CBY_0240): Putative rhamnogalacturonide transporter
  pgl (CBY_0239): Polygalacturonase (EC 3.2.1.15)
Operon CBY_3715
  Site: AATTGTTAACGATAACAATA at -43 (score 6)
  CBY_3715: Pectate lyase, secreted, polysaccharide lyase family
Operon pelX
  Sites: AATTGTTAACGTTAAACTTA at -122 (score 5.3); AATTGTTAACGTTAACTATA at -34 (score 5.9)
  pelX (CBY_2353): Exopolygalacturonate lyase
